Text mining of the figure suggests these Homo sapiens genes: PINK1, SIRT3, MTOR, MFN2, CGAS

Caption: Mitochondrial and autophagy dysfunction in postoperative neurocognitive disorders. Downregulation of MFN2 disrupts mitochondrial fusion and weakens mitochondria–ER tethering at MAM. Reduced PGC-1α/NRF-1 signaling diminishes respiratory chain complex expression, leading to energy deficits and ROS accumulation, while loss of SIRT3 deacetylase activity further exacerbates oxidative stress. In parallel, surgical suppression of the CIRP/Trx1 pathway facilitates Drp1 activation, driving excessive mitochondrial fission and the release of mitochondrial DNA, which activates the cGAS–STING pathway and triggers immune inflammation. Activation of the PKC/PKR pathway inhibits mitochondrial autophagy, whereas mTOR-driven LC3/Beclin-1 suppression blocks macroautophagy, reducing SYN and PSD-95 expression, impairing synaptic plasticity, and aggravating neuronal injury. Collectively, these mitochondrial and autophagy impairments converge to amplify neuroinflammation, promote synaptic damage, and accelerate postoperative cognitive decline
Paper: Perioperative neurocognitive disorders: Advances in molecular mechanisms and bioactive molecules. Liwei Mao, et al. Ageing Res Rev. 2025 Dec;112(NA). PMC12825322, F6
Pathway figure: Mitochondrial and autophagy dysfunction in postoperative neurocognitive disorders
